Reaction: H2O + L-gamma-Glutamyl-p-nitroanilide <-> L-Glutamate + 4-Nitroaniline (SABIO-RK)

Bacillus subtilis: bacterial leucyl aminopeptidase (EC 3.4.11.10).
  H2O + L-gamma-Glutamyl-p-nitroanilide => 4-Nitroaniline + L-Glutamate; recombinant; pH 8, 30 °C; concentration(L-gamma-Glutamyl-p-nitroanilide) 0.01 M, kcat 3.7e-05 s^-1
Escherichia coli: gamma-glutamyltransferase (EC 2.3.2.2), ggt (P18956). Source: gamma-Glutamyltranspeptidase from Escherichia coli K-12: purification and properties (PMID 2877974).
  L-gamma-Glutamyl-p-nitroanilide + H2O => 4-Nitroaniline + L-Glutamate; rate law Michaelis-Menten; pH 8.73, 37 °C; Km(L-gamma-Glutamyl-p-nitroanilide) 6.8e-05 M, concentration(L-gamma-Glutamyl-p-nitroanilide) 0 to 0.0025 M
Homo sapiens: gamma-glutamyltransferase (EC 2.3.2.2).
  L-gamma-Glutamyl-p-nitroanilide + H2O => L-Glutamate + 4-Nitroaniline; recombinant; Vmax 9.167e-05 ± 2.833e-06 mol s^-1 g^-1, Km(L-gamma-Glutamyl-p-nitroanilide) 8.1e-06 ± 6.4e-07 M, Vmax/Km(L-gamma-Glutamyl-p-nitroanilide) 11.33 l g^-1 s^-1, concentration(L-gamma-Glutamyl-p-nitroanilide) 6.7e-06 to 0.00128 M
Solanum lycopersicum: gamma-glutamyltransferase (EC 2.3.2.2). Source: Purified gamma-glutamyl transpeptidases from tomato exhibit high affinity for glutathione and glutathione S-conjugates (PMID 10759537).
  H2O + L-gamma-Glutamyl-p-nitroanilide => L-Glutamate + 4-Nitroaniline; tissue pericarp; pH 8, 30 °C; Km(L-gamma-Glutamyl-p-nitroanilide) 0.0017 M, concentration(L-gamma-Glutamyl-p-nitroanilide) 0 to 0.005 M
  L-gamma-Glutamyl-p-nitroanilide + H2O => L-Glutamate + 4-Nitroaniline; tissue pericarp; pH 8, 30 °C; concentration(L-gamma-Glutamyl-p-nitroanilide) 0 to 0.005 M, Km(L-gamma-Glutamyl-p-nitroanilide) 0.0021 M